sphingomyelin cholinephosphohydrolase
KEGG reaction R02541

## Equation
Sphingomyelin + H2O <=> N-Acylsphingosine + Choline phosphate

## Compounds
* H2O (C00001, H2O)
* N-Acylsphingosine (C00195, C19H36NO3R)
* Sphingomyelin (C00550, C24H49N2O6PR)
* Choline phosphate (C00588, C5H15NO4P)

## Substrate-product pairs
* N-Acylsphingosine / Sphingomyelin (RC00017)
* Sphingomyelin / Choline phosphate (RC00425)

## Pathways
* Sphingolipid metabolism (map00600)
* Metabolic pathways (map01100)

## Enzymes
* sphingomyelin phosphodiesterase (EC 3.1.4.12)

## Orthologs
* sphingomyelin phosphodiesterase (sph, K01117)
* sphingomyelin phosphodiesterase (SMPD1, ASM, K12350): human SMPD1
* sphingomyelin phosphodiesterase 2 (SMPD2, K12351): human SMPD2; budding yeast ISC1
* sphingomyelin phosphodiesterase 3 (SMPD3, K12352): human SMPD3
* sphingomyelin phosphodiesterase 4 (SMPD4, K12353): human SMPD4
* ectonucleotide pyrophosphatase/phosphodiesterase family member 7 (ENPP7, K12354): human ENPP7
* sphingomyelin phosphodiesterase (spmT, K28874)

## Cross-references
* RHEA: 19256
